Organisms with evidence: Methanothermobacter marburgensis str. Marburg, Homo sapiens, Arabidopsis thaliana, Croton sublyratus, Pantoea agglomerans, Rhodobacter capsulatus, Capsicum annuum, Hevea brasiliensis, Saccharomyces cerevisiae, Diaporthe amygdali, Alternaria brassicicola ATCC 96836, Penicillium paxilli ATCC 26601, Aspergillus clavatus, Aspergillus stellatus
Source: MetaCyc
The source copy stores no step order; order and directions below are inferred from shared metabolites.

Reaction steps:
1. (2E,6E)-farnesyl diphosphate + isopentenyl diphosphate => geranylgeranyl diphosphate + diphosphate (EC 2.5.1.29)
   enzyme: ω,E,E,E-geranyl-geranyl diphosphate synthase [Methanothermobacter marburgensis], encoded by idsA (MTBMA_c05390); activated by Mn2+ (allosteric), Mg2+ (allosteric)
   enzyme: farnesyltranstransferase [Homo sapiens], encoded by GGPS1 (O95749)
   enzyme: geranylgeranyl pyrophosphate synthase [Arabidopsis thaliana], encoded by GGPS3 (At3g14550), GGPS1 (At4g36810); located in chloroplast, etioplast
   enzyme: geranylgeranyl diohosphate synthase, gene not recorded (protein phomopsene synthase)
   enzyme: geranylgeranyl pyrophosphate synthase [Arabidopsis thaliana], encoded by GGPS2 (At2g23800), GGPS4 (At2g18640); located in endoplasmic reticulum
   enzyme: geranylgeranyl pyrophosphate synthase [Croton sublyratus], encoded by GGPP (Q9SSU0)
   enzyme: geranylgeranyl diphosphate synthase [Pantoea agglomerans], encoded by crtE (P22873)
   enzyme: farnesyltranstransferase [Rhodobacter capsulatus], encoded by crtE (RCAP_rcc00684)
   enzyme: geranylgeranyl pyrophosphate synthase [Capsicum annuum], encoded by GGPPS (P80042)
   enzyme: geranylgeranyl pyrophosphate synthase [Hevea brasiliensis], encoded by hbgg (Q94ID7)
   enzyme: farnesyltranstransferase [Saccharomyces cerevisiae], encoded by BTS1 (YPL069C)
   enzyme: fusicoccadiene synthase [Diaporthe amygdali], encoded by PaDC4:GGS (A2PZA5)
   enzyme: geranylgeranyl diphosphate synthase [Alternaria brassicicola ATCC 96836], encoded by FS (C9K2Q3)
   enzyme: geranylgeranyl pyrophosphate synthase [Arabidopsis thaliana], encoded by GGPS6 (At1g49530); located in mitochondrion
   enzyme: geranylgeranyl diphosphate synthase [Penicillium paxilli ATCC 26601], encoded by paxG (Q9C446); located in peroxisome
   enzyme: geranylgeranyl diphosphate synthase [Aspergillus clavatus], encoded by OC (ACLA_076850); cofactors: Mg2+
   enzyme: geranylgeranyl diphosphate synthase, gene not recorded (protein stellata-2,6,19-triene synthase); cofactors: Mg2+
   enzyme: geranylgeranyl pyrophosphate synthase [Diaporthe amygdali], encoded by PS
   enzyme: geranylgeranyl pyrophosphate synthase [Aspergillus stellatus], encoded by Stl-SS
2. geranylgeranyl diphosphate + (1S,2R)-1-C-(indol-3-yl)glycerol 3-phosphate => 3-geranylgeranylindole + D-glyceraldehyde 3-phosphate + diphosphate
   enzyme: 3-geranylgeranylindole synthase [Penicillium paxilli ATCC 26601], encoded by paxC (Q9C448); cofactors: Mg2+
3. 3-geranylgeranylindole + oxygen + NADPH + H+ => 10,11-epoxy-3-geranylgeranylindole + NADP+ + H2O (EC 1.14.13.-)
   enzyme: 3-geranylgeranylindole NADPH:oxygen oxidoreductase (10,11-epoxidizing) [Penicillium paxilli ATCC 26601], encoded by paxM (Q9C447)
4. 10,11-epoxy-3-geranylgeranylindole => emindole-SB
   enzyme: emindole SB synthase [Penicillium paxilli ATCC 26601], encoded by paxB (E3UBL6)
5. emindole-SB + oxygen + NADPH + H+ => 14,15-epoxyemindole-SB + NADP+ + H2O (EC 1.14.13.-)
   enzyme: emindole-SB NADPH:oxygen oxidoreductase (14,15-epoxidizing) [Penicillium paxilli ATCC 26601], encoded by paxM (Q9C447)
6. 14,15-epoxyemindole-SB => paspaline
   enzyme: 14,15-epoxyemindole SB cyclase [Penicillium paxilli ATCC 26601], encoded by paxB (E3UBL6)

Genes (20): idsA, GGPS1, GGPS3, GGPS2, GGPP, crtE, GGPPS, hbgg, BTS1, PaDC4:GGS, FS, GGPS6, paxG, OC, GGPS4, PS, Stl-SS, paxC, paxM, paxB

This is the pathway paspaline biosynthesis

Identifier: PWY-7492
Pathway class: Toxin Biosynthesis
Expected taxonomic range: Fungi
Key reactions: 14,15-epoxyemindole SB cyclase; emindole-SB NADPH:oxygen oxidoreductase (14,15-epoxidizing)
